Automatic matches of the figure's words to Homo sapiens gene names (unchecked): ATP8A2, TLR1, TLR2, TLR3, TLR4, TLR5, TLR6, TLR7, TLR8, TLR9, TLR10, P2RX7, NFKB1, NEK7, STS, PYCARD, NLRP3, CTSA, CTSB, CTSC, CTSD, CTSE, CTSF, CTSG, CTSH, CTSK, CTSL, CTSO, CTSS, CTSV, CTSW, CTSZ, IL18, IL1A, IL1B

Caption: Activation of the NLRP3 inflammasome. The first step in inflammasome activation is initiation. Pattern recognition receptors (PRRs) recognize pathogen-associated molecular patterns (PAMPs) and damage-associated molecular patterns (DAMPs) from periodontal pathogens, triggering the NF-κB signaling pathway. This leads to an increase in the gene expression of NLRP3 and the precursors of interleukin-1 beta (IL-1β) and interleukin-18 (IL-18). The second step is activation. A number of activation signals have been identified, including ATP activating the P2X7 receptor, mitochondrial damage, lysosomal rupture, and pore-forming toxins. These signals cause NLRP3 proteins to aggregate and assemble with the adaptor protein ASC (apoptosis-associated speck-like protein containing a CARD) and caspase-1, which contains a cysteine protease activation domain, forming the inflammasome. Once the inflammasome is activated, caspase-1 is also activated, cleaving the precursors of IL-1β and IL-18 into their active forms
Paper: Insight into the role of macrophages in periodontitis restoration and development. Keyin Mo, et al. Virulence. 2024 Nov 13;15(1). PMC11572313, F1
Pathway figure: Activation of the NLRP3 inflammasome
